EC 2.7.4.3: adenylate kinase (part 1 of 2)

Other names: adenylic kinase; adenylokinase; myokinase
Class: Transferases (EC 2.-.-.-) > Transferring phosphorus-containing groups (EC 2.7.-.-) > Phosphotransferases with a phosphate group as acceptor (EC 2.7.4.-)
Reaction catalysed:
- AMP + ATP = 2 ADP
Rhea reactions: AMP + ATP = 2 ADP (RHEA:12973)
Comments:
- Inorganic triphosphate can also act as donor.
Cofactors recorded on its proteins: Mg(2+) (12)
Pathways recorded on its proteins:
- Purine metabolism; AMP biosynthesis via salvage pathway; AMP from ADP (713)
- Purine metabolism; purine nucleotide biosynthesis (2)

Swiss-Prot proteins (906 in 820 organisms):
- Acetivibrio thermocellus (strain ATCC 27405 / DSM 1237 / JCM 9322 / NBRC 103400 / NCIMB 10682 / NRRL B-4536 / VPI 7372) (Clostridium thermocellum): adk (A3DJJ3)
- Acholeplasma laidlawii (strain PG-8A): adk (A9NEF4)
- Acidiphilium cryptum (strain JF-5): adk (A5FZU4)
- Acidothermus cellulolyticus (strain ATCC 43068 / DSM 8971 / 11B): adk (A0LRP1)
- Acidovorax ebreus (strain TPSY) (Diaphorobacter sp. (strain TPSY)): adk (B9MI80)
- Acidovorax sp. (strain JS42): adk (A1W895)
- Acinetobacter baumannii (strain AB0057): adk (B7I8U4)
- Acinetobacter baumannii (strain AB307-0294): adk (B7GXT4)
- Acinetobacter baumannii (strain ACICU): adk (B2HVT0)
- Acinetobacter baumannii (strain ATCC 17978 / DSM 105126 / CIP 53.77 / LMG 1025 / NCDC KC755 / 5377): adk (A3M3G1)
- Acinetobacter baumannii (strain AYE): adk (B0V9Q9)
- Acinetobacter baumannii (strain SDF): adk (B0VSA9)
- Acinetobacter baylyi (strain ATCC 33305 / BD413 / ADP1): adk (Q6FD71)
- Actinobacillus pleuropneumoniae serotype 3 (strain JL03): adk (B0BQN2)
- Actinobacillus pleuropneumoniae serotype 5b (strain L20): adk (A3N1U8)
- Actinobacillus pleuropneumoniae serotype 7 (strain AP76): adk (B3H271)
- Actinobacillus succinogenes (strain ATCC 55618 / DSM 22257 / CCUG 43843 / 130Z): adk (A6VQC3)
- Aedes aegypti (Yellowfever mosquito) (Culex aegypti): Adk2 (Q1HQK0)
- Aeromonas hydrophila subsp. hydrophila (strain ATCC 7966 / DSM 30187 / BCRC 13018 / CCUG 14551 / JCM 1027 / KCTC 2358 / NCIMB 9240 / NCTC 8049): adk (A0KL52)
- Aeromonas salmonicida (strain A449): adk (A4SLY1)
- Aeropyrum pernix (strain ATCC 700893 / DSM 11879 / JCM 9820 / NBRC 100138 / K1): adkA (Q9YDD2)
- Agathobacter rectalis (strain ATCC 33656 / DSM 3377 / JCM 17463 / KCTC 5835 / VPI 0990) (Eubacterium rectale): adk (C4ZBT9)
- Agrobacterium fabrum (strain C58 / ATCC 33970) (Agrobacterium tumefaciens (strain C58)): adk (Q8UE38)
- Albidiferax ferrireducens (strain ATCC BAA-621 / DSM 15236 / T118) (Rhodoferax ferrireducens): adk (Q21TN6)
- Alcanivorax borkumensis (strain ATCC 700651 / DSM 11573 / NCIMB 13689 / SK2): adk (Q0VRB0)
- Aliivibrio fischeri (strain ATCC 700601 / ES114) (Vibrio fischeri): adk (Q5E6Q8)
- Aliivibrio fischeri (strain MJ11) (Vibrio fischeri): adk (B5FBZ5)
- Aliivibrio salmonicida (strain LFI1238) (Vibrio salmonicida (strain LFI1238)): adk (B6EHK0)
- Alkalilimnicola ehrlichii (strain ATCC BAA-1101 / DSM 17681 / MLHE-1): adk (Q0A982)
- Alkaliphilus oremlandii (strain OhILAs) (Clostridium oremlandii (strain OhILAs)): adk (A8MLG1)
- Alteromonas mediterranea (strain DSM 17117 / CIP 110805 / LMG 28347 / Deep ecotype): adk (B4RU55)
- Anaeromyxobacter dehalogenans (strain 2CP-C): adk (Q2IJ70)
- Anaeromyxobacter dehalogenans (strain ATCC BAA-258 / DSM 21875 / 2CP-1): adk (B8J881)
- Anaeromyxobacter sp. (strain Fw109-5): adk (A7HBN9)
- Anaeromyxobacter sp. (strain K): adk (B4UBC0)
- Anopheles gambiae (African malaria mosquito): Adk2 (Q7QJX9)
- Aquifex aeolicus (strain VF5): adk (O66490)
- Arabidopsis thaliana (Mouse-ear cress): ADK (Q9ZUU1), At5g47840 (Q9FIJ7), ADK2 (Q9FK35), ADK1 (O82514), At5g35170 (Q8VYL1), At2g39270 (Q84JF7), AAK6 (Q9FJI1), At3g01820 (Q8L7W7)
- Archaeoglobus fulgidus (strain ATCC 49558 / DSM 4304 / JCM 9628 / NBRC 100126 / VC-16): AF_2001 (O28278), adk (O29581)
- Aromatoleum aromaticum (strain DSM 19018 / LMG 30748 / EbN1) (Azoarcus sp. (strain EbN1)): adk (Q5P106)
- Aspergillus clavatus (strain ATCC 1007 / CBS 513.65 / DSM 816 / NCTC 3887 / NRRL 1 / QM 1276 / 107): adk1 (A1CQR5)
- Aspergillus fischeri (strain ATCC 1020 / DSM 3700 / CBS 544.65 / FGSC A1164 / JCM 1740 / NRRL 181 / WB 181) (Neosartorya fischeri): adk1 (A1D3M8)
- Aspergillus fumigatus (strain ATCC MYA-4609 / CBS 101355 / FGSC A1100 / Af293) (Neosartorya fumigata): adk1 (Q4WJ21)
- Aspergillus fumigatus (strain CBS 144.89 / FGSC A1163 / CEA10) (Neosartorya fumigata): adk1 (B0XPW9)
- Aspergillus nidulans (strain FGSC A4 / ATCC 38163 / CBS 112.46 / NRRL 194 / M139) (Emericella nidulans): adk1 (Q5B2V8)
- Aspergillus niger (strain ATCC MYA-4892 / CBS 513.88 / FGSC A1513): adk1 (A2QPN9)
- Aspergillus oryzae (strain ATCC 42149 / RIB 40) (Yellow koji mold): adk1 (Q2UBH0)
- Aspergillus terreus (strain NIH 2624 / FGSC A1156): adk1 (Q0C7Y1)
- Aster yellows witches'-broom phytoplasma (strain AYWB): adk (Q2NIX5)
- Azoarcus olearius: adk (A1K5I5)
- Azobacteroides pseudotrichonymphae genomovar. CFP2: adk (B6YRA7)
- Azorhizobium caulinodans (strain ATCC 43989 / DSM 5975 / JCM 20966 / LMG 6465 / NBRC 14845 / NCIMB 13405 / ORS 571): adk (A8IAP0)
- Azotobacter vinelandii (strain DJ / ATCC BAA-1303): adk (C1DSX5)
- Bacillus anthracis: adk (Q81VQ9)
- Bacillus anthracis (strain A0248): adk (C3P9S6)
- Bacillus anthracis (strain CDC 684 / NRRL 3495): adk (C3LJA3)
- Bacillus cereus (strain 03BB102): adk (C1ET60)
- Bacillus cereus (strain AH187): adk (B7HQW5)
- Bacillus cereus (strain AH820): adk (B7JKE1)
- Bacillus cereus (strain ATCC 10987 / NRS 248): adk (Q73F75)
- Bacillus cereus (strain ATCC 14579 / DSM 31 / CCUG 7414 / JCM 2152 / NBRC 15305 / NCIMB 9373 / NCTC 2599 / NRRL B-3711): adk (Q81J22)
- Bacillus cereus (strain B4264): adk (B7HJ69)
- Bacillus cereus (strain G9842): adk (B7IT40)
- Bacillus cereus (strain Q1): adk (B9IZL5)
- Bacillus cereus (strain ZK / E33L): adk (Q63H69)
- Bacillus cytotoxicus (strain DSM 22905 / CIP 110041 / 391-98 / NVH 391-98): adk (A7GK41)
- Bacillus licheniformis (strain ATCC 14580 / DSM 13 / JCM 2505 / CCUG 7422 / NBRC 12200 / NCIMB 9375 / NCTC 10341 / NRRL NRS-1264 / Gibson 46): adk (P35140)
- Bacillus mycoides (strain KBAB4) (Bacillus weihenstephanensis): adk (A9VP98)
- Bacillus pumilus (strain SAFR-032): adk (A8F9A6)
- Bacillus subtilis (strain 168): adk (P16304)
- Bacillus thuringiensis (strain Al Hakam): adk (A0R8K1)
- Bacillus thuringiensis subsp. konkukian (strain 97-27): adk (Q6HPN7)
- Bacillus velezensis (strain DSM 23117 / BGSC 10A6 / LMG 26770 / FZB42) (Bacillus amyloliquefaciens subsp. plantarum): adk (A7Z0Q9)
- Bacteroides fragilis (strain ATCC 25285 / DSM 2151 / CCUG 4856 / JCM 11019 / LMG 10263 / NCTC 9343 / Onslow / VPI 2553 / EN-2): adk (Q5LGH0)
- Bacteroides fragilis (strain YCH46): adk (Q64XA6)
- Bacteroides thetaiotaomicron (strain ATCC 29148 / DSM 2079 / JCM 5827 / CCUG 10774 / NCTC 10582 / VPI-5482 / E50): adk (Q89ZJ0)
- Bartonella bacilliformis (strain ATCC 35685 / KC583 / Herrer 020/F12,63): adk (A1USR5)
- Bartonella henselae (strain ATCC 49882 / DSM 28221 / CCUG 30454 / Houston 1) (Rochalimaea henselae): adk (Q6G2Y6)
- Bartonella quintana (strain Toulouse) (Rochalimaea quintana): adk (Q6FZE3)
- Bartonella tribocorum (strain DSM 28219 / CCUG 45778 / CIP 105476 / IBS 506): adk (A9IVZ9)
- Baumannia cicadellinicola subsp. Homalodisca coagulata: adk (Q1LTX5)
- Bdellovibrio bacteriovorus (strain ATCC 15356 / DSM 50701 / NCIMB 9529 / HD100): adk (P61115)
- Beijerinckia indica subsp. indica (strain ATCC 9039 / DSM 1715 / NCIMB 8712): adk (B2IK83)
- Bifidobacterium longum (strain NCC 2705): adk (Q8G3Z8)
- Blochmanniella floridana: adk (Q7VRB6)
- Blochmanniella pennsylvanica (strain BPEN): adk (Q493A3)
- Bordetella avium (strain 197N): adk (Q2KZE4)
- Bordetella bronchiseptica (strain ATCC BAA-588 / NCTC 13252 / RB50) (Alcaligenes bronchisepticus): adk (Q7WKU8)
- Bordetella parapertussis (strain 12822 / ATCC BAA-587 / NCTC 13253): adk (Q7W7G0)
- Bordetella pertussis (strain ATCC 9797 / DSM 5571 / CCUG 30873 / LMG 14455 / NCTC 10739 / 18323): adk (J7RC67)
- Bordetella pertussis (strain Tohama I / ATCC BAA-589 / NCTC 13251): adk (P0DKX8)
- Bordetella petrii (strain ATCC BAA-461 / DSM 12804 / CCUG 43448 / CIP 107267 / Se-1111R): adk (A9IQ39)
- Borrelia duttonii (strain Ly): adk (B5RLX5)
- Borrelia garinii subsp. bavariensis (strain ATCC BAA-2496 / DSM 23469 / PBi) (Borreliella bavariensis): adk (Q661K1)
- Borrelia recurrentis (strain A1): adk (B5RRM3)
- Borrelia turicatae (strain 91E135): adk (A1QZK3)
- Borreliella burgdorferi (strain ATCC 35210 / DSM 4680 / CIP 102532 / B31) (Borrelia burgdorferi): adk (O51378)
- Bos taurus (Bovine): AK1 (P00570), AK2 (P08166), Ak5 (A4IFD0), AK6 (A5PJA1)
- Botrytis cinerea (strain B05.10) (Noble rot fungus) (Botryotinia fuckeliana): adk1 (A6RPU0)
- Brachyspira hyodysenteriae (strain ATCC 49526 / WA1): adk (C0R000)
- Brevibacillus brevis (strain 47 / JCM 6285 / NBRC 100599): adk (C0ZIK1)
- Brucella abortus (strain 2308): adk (Q2YRT7)
- Brucella abortus (strain S19): adk (B2S658)
- Brucella abortus biovar 1 (strain 9-941): adk (Q57CS9)
- Brucella anthropi (strain ATCC 49188 / DSM 6882 / CCUG 24695 / JCM 21032 / LMG 3331 / NBRC 15819 / NCTC 12168 / Alc 37) (Ochrobactrum anthropi): adk (A6X0D9)
- Brucella canis (strain ATCC 23365 / NCTC 10854 / RM-666): adk (A9M5M9)
- Brucella melitensis biotype 1 (strain ATCC 23456 / CCUG 17765 / NCTC 10094 / 16M): adk (Q8YHL9)
- Brucella melitensis biotype 2 (strain ATCC 23457): adk (C0RJI0)
- Brucella ovis (strain ATCC 25840 / 63/290 / NCTC 10512): adk (A5VQY5)
- Brucella suis (strain ATCC 23445 / NCTC 10510): adk (B0CH11)
- Brucella suis biovar 1 (strain 1330): adk (Q8G092)
- Buchnera aphidicola subsp. Acyrthosiphon pisum (strain 5A): adk (B8D9R1)
- Buchnera aphidicola subsp. Acyrthosiphon pisum (strain APS) (Acyrthosiphon pisum symbiotic bacterium): adk (P57556)
- Buchnera aphidicola subsp. Acyrthosiphon pisum (strain Tuc7): adk (B8D813)
- Buchnera aphidicola subsp. Baizongia pistaciae (strain Bp): adk (P59429)
- Buchnera aphidicola subsp. Cinara cedri (strain Cc): adk (Q057D8)
- Buchnera aphidicola subsp. Schizaphis graminum (strain Sg): adk (Q8K980)
- Burkholderia ambifaria (strain ATCC BAA-244 / DSM 16087 / CCUG 44356 / LMG 19182 / AMMD) (Burkholderia cepacia (strain AMMD)): adk (Q0BCH1)
- Burkholderia ambifaria (strain MC40-6): adk (B1YVE0)
- Burkholderia cenocepacia (strain ATCC BAA-245 / DSM 16553 / LMG 16656 / NCTC 13227 / J2315 / CF5610) (Burkholderia cepacia (strain J2315)): adk (B4E9G1)
- Burkholderia cenocepacia (strain HI2424): adk (A0K9X1)
- Burkholderia lata (strain ATCC 17760 / DSM 23089 / LMG 22485 / NCIMB 9086 / R18194 / 383): adk (Q39DJ3)
- Burkholderia mallei (strain ATCC 23344): adk (Q62HI0)
- Burkholderia mallei (strain NCTC 10229): adk (A2S516)
- Burkholderia mallei (strain NCTC 10247): adk (A3MN48)
- Burkholderia mallei (strain SAVP1): adk (A1V117)
- Burkholderia multivorans (strain ATCC 17616 / 249): adk (A9AGK1)
- Burkholderia orbicola (strain AU 1054): adk (Q1BU66)
- Burkholderia orbicola (strain MC0-3): adk (B1JXF8)
- Burkholderia pseudomallei (strain 1106a): adk (A3NS87)
- Burkholderia pseudomallei (strain 1710b): adk (Q3JVB1)
- Burkholderia pseudomallei (strain 668): adk (A3N6K4)
- Burkholderia pseudomallei (strain K96243): adk (Q63WL6)
- Burkholderia thailandensis (strain ATCC 700388 / DSM 13276 / CCUG 48851 / CIP 106301 / E264): adk (Q2T0K4)
- Burkholderia vietnamiensis (strain G4 / LMG 22486) (Burkholderia cepacia (strain R1808)): adk (A4JH80)
- Caenorhabditis briggsae: let-754 (A8XZJ0)
- Caenorhabditis elegans: F38B2.4 (Q20140), let-754 (P34346), E02H1.6 (Q09527), ZK673.2 (Q09629)
- Caldanaerobacter subterraneus subsp. tengcongensis (strain DSM 15242 / JCM 11007 / NBRC 100824 / MB4) (Thermoanaerobacter tengcongensis): adk (Q8R7X4)
- Caldicellulosiruptor bescii (strain ATCC BAA-1888 / DSM 6725 / KCTC 15123 / Z-1320) (Anaerocellum thermophilum): adk (B9MKG1)
- Caldicellulosiruptor saccharolyticus (strain ATCC 43494 / DSM 8903 / Tp8T 6331): adk (A4XLR0)
- Campylobacter concisus (strain 13826): adk (A7ZEH4)
- Campylobacter curvus (strain 525.92): adk (A7GXF6)
- Campylobacter fetus subsp. fetus (strain 82-40): adk (A0RQ72)
- Campylobacter hominis (strain ATCC BAA-381 / DSM 21671 / CCUG 45161 / LMG 19568 / NCTC 13146 / CH001A): adk (A7I057)
- Campylobacter jejuni (strain RM1221): adk (Q5HVD2)
- Campylobacter jejuni subsp. doylei (strain ATCC BAA-1458 / RM4099 / 269.97): adk (A7H4H3)
- Campylobacter jejuni subsp. jejuni serotype O:2 (strain ATCC 700819 / NCTC 11168): adk (Q9PHM8)
- Campylobacter jejuni subsp. jejuni serotype O:23/36 (strain 81-176): adk (A1VYZ9)
- Campylobacter jejuni subsp. jejuni serotype O:6 (strain 81116 / NCTC 11828): adk (A8FL60)
- Campylobacter lari (strain RM2100 / D67 / ATCC BAA-1060): adk (B9KFZ2)
- Candida albicans (strain SC5314 / ATCC MYA-2876) (Yeast): ADK1 (Q5A4Q1), HBR1 (Q8TG40)
- Candida glabrata (strain ATCC 2001 / BCRC 20586 / JCM 3761 / NBRC 0622 / NRRL Y-65 / CBS 138) (Yeast) (Nakaseomyces glabratus): ADK1 (Q6FM32)
- Carboxydothermus hydrogenoformans (strain ATCC BAA-161 / DSM 6008 / Z-2901): adk (Q3ACG0)
- Caulobacter sp. (strain K31): adk (B0T2E3)
- Caulobacter vibrioides (strain ATCC 19089 / CIP 103742 / CB 15) (Caulobacter crescentus): adk (Q9A8T2)
- Caulobacter vibrioides (strain NA1000 / CB15N) (Caulobacter crescentus): adk (B8H4F5)
- Cellvibrio japonicus (strain Ueda107) (Pseudomonas fluorescens subsp. cellulosa): adk (B3PIE4)
- Chaetomium globosum (strain ATCC 6205 / CBS 148.51 / DSM 1962 / NBRC 6347 / NRRL 1970) (Soil fungus): ADK1 (Q2GVK6)
- Chelativorans sp. (strain BNC1): adk (Q11HS3)
- Chlamydia abortus (strain DSM 27085 / S26/3) (Chlamydophila abortus): adk (Q5L5W0)
- Chlamydia caviae (strain ATCC VR-813 / DSM 19441 / 03DC25 / GPIC) (Chlamydophila caviae): adk (Q822Z1)
- Chlamydia felis (strain Fe/C-56) (Chlamydophila felis): adk (Q254P2)
- Chlamydia muridarum (strain MoPn / Nigg): adk (Q9PKR0)
- Chlamydia pneumoniae (Chlamydophila pneumoniae): adk (Q9Z8U0)
- Chlamydia trachomatis serovar A (strain ATCC VR-571B / DSM 19440 / HAR-13): adk (Q3KMP1)
- Chlamydia trachomatis serovar D (strain ATCC VR-885 / DSM 19411 / UW-3/Cx): adk (O84130)
- Chlamydia trachomatis serovar L2 (strain ATCC VR-902B / DSM 19102 / 434/Bu): adk (B0B9N6)
- Chlamydia trachomatis serovar L2b (strain UCH-1/proctitis): adk (B0BBB5)
- Chlorobaculum parvum (strain DSM 263 / NCIMB 8327) (Chlorobium vibrioforme subsp. thiosulfatophilum): adk (B3QNN0)
- Chlorobaculum tepidum (strain ATCC 49652 / DSM 12025 / NBRC 103806 / TLS) (Chlorobium tepidum): adk (Q8KD69)
- Chlorobium chlorochromatii (strain CaD3): adk (Q3ASD2)
- Chlorobium limicola (strain DSM 245 / NBRC 103803 / 6330): adk (B3ED51)
- Chlorobium luteolum (strain DSM 273 / BCRC 81028 / 2530) (Pelodictyon luteolum): adk (Q3B4C0)
- Chlorobium phaeobacteroides (strain BS1): adk (B3EJF7)
- Chlorobium phaeobacteroides (strain DSM 266 / SMG 266 / 2430): adk (A1BGN6)
- Chlorobium phaeovibrioides (strain DSM 265 / 1930) (Prosthecochloris vibrioformis (strain DSM 265)): adk (A4SEQ7)
- Chloroherpeton thalassium (strain ATCC 35110 / GB-78): adk (B3QS41)
- Chromobacterium violaceum (strain ATCC 12472 / DSM 30191 / JCM 1249 / CCUG 213 / NBRC 12614 / NCIMB 9131 / NCTC 9757 / MK): adk (Q7NSS7)
- Chromohalobacter israelensis (strain ATCC BAA-138 / DSM 3043 / CIP 106854 / NCIMB 13768 / 1H11) (Chromohalobacter salexigens): adk (Q1QZ94)
- Citrifermentans bemidjiense (strain ATCC BAA-1014 / DSM 16622 / JCM 12645 / Bem) (Geobacter bemidjiensis): adk (B5EFS1)
- Citrobacter koseri (strain ATCC BAA-895 / CDC 4225-83 / SGSC4696): adk (A8AJW9)
- Clavibacter michiganensis subsp. michiganensis (strain NCPPB 382): adk (A5CU93)
- Clavibacter sepedonicus (Clavibacter michiganensis subsp. sepedonicus): adk (B0RB59)
- Clostridioides difficile (strain 630) (Peptoclostridium difficile): adk (Q18CH9)
- Clostridium acetobutylicum (strain ATCC 824 / DSM 792 / JCM 1419 / IAM 19013 / LMG 5710 / NBRC 13948 / NRRL B-527 / VKM B-1787 / 2291 / W): adk (Q97EJ9)
- Clostridium beijerinckii (strain ATCC 51743 / NCIMB 8052) (Clostridium acetobutylicum): adk (A6LPT2)
- Clostridium botulinum (strain 657 / Type Ba4): adk (C3KVN0)
- Clostridium botulinum (strain ATCC 19397 / Type A): adk (A7FZ52)
- Clostridium botulinum (strain Alaska E43 / Type E3): adk (B2UYD1)
- Clostridium botulinum (strain Eklund 17B / Type B): adk (B2TIJ6)
- Clostridium botulinum (strain Hall / ATCC 3502 / NCTC 13319 / Type A): adk (A5I7I5)
- Clostridium botulinum (strain Kyoto / Type A2): adk (C1FMT0)
- Clostridium botulinum (strain Langeland / NCTC 10281 / Type F): adk (A7GJ53)
- Clostridium botulinum (strain Loch Maree / Type A3): adk (B1KSK4)
- Clostridium botulinum (strain Okra / Type B1): adk (B1IGD3)
- Clostridium kluyveri (strain ATCC 8527 / DSM 555 / NBRC 12016 / NCIMB 10680 / K1): adk (A5N4R8)
- Clostridium kluyveri (strain NBRC 12016): adk (B9DYD0)
- Clostridium novyi (strain NT): adk (A0PXW7)
- Clostridium perfringens (strain 13 / Type A): adk (Q8XHU4)
- Clostridium perfringens (strain ATCC 13124 / DSM 756 / JCM 1290 / NCIMB 6125 / NCTC 8237 / Type A): adk (Q0TMR7)
- Clostridium perfringens (strain SM101 / Type A): adk (Q0SQG5)
- Clostridium tetani (strain Massachusetts / E88): adk (Q890Q5)
- Coccidioides immitis (strain RS) (Valley fever fungus): ADK1 (Q1E4I8)
- Colwellia psychrerythraea (strain 34H / ATCC BAA-681) (Vibrio psychroerythus): adk (Q47XA8)
- Coprinopsis cinerea (strain Okayama-7 / 130 / ATCC MYA-4618 / FGSC 9003) (Inky cap fungus) (Hormographiella aspergillata): ADK1 (A8PAA1)
- Corynebacterium aurimucosum (strain ATCC 700975 / DSM 44827 / CIP 107346 / CN-1) (Corynebacterium nigricans): adk (C3PL31)
- Corynebacterium diphtheriae (strain ATCC 700971 / NCTC 13129 / Biotype gravis): adk (Q6NJ71)
- Corynebacterium efficiens (strain DSM 44549 / YS-314 / AJ 12310 / JCM 11189 / NBRC 100395): adk (Q8FS39)
- Corynebacterium glutamicum (strain ATCC 13032 / DSM 20300 / JCM 1318 / BCRC 11384 / CCUG 27702 / LMG 3730 / NBRC 12168 / NCIMB 10025 / NRRL B-2784 / 534): adk (P49973)
- Corynebacterium glutamicum (strain R): adk (A4QBP4)
- Corynebacterium jeikeium (strain K411): adk (Q4JTB5)
- Corynebacterium kroppenstedtii (strain DSM 44385 / JCM 11950 / CIP 105744 / CCUG 35717): adk (C4LL05)
- Corynebacterium urealyticum (strain ATCC 43042 / DSM 7109): adk (B1VEX6)
- Coxiella burnetii (strain CbuG_Q212) (Coxiella burnetii (strain Q212)): adk (B6J1M3)
- Coxiella burnetii (strain CbuK_Q154) (Coxiella burnetii (strain Q154)): adk (B6J8H9)
- Coxiella burnetii (strain Dugway 5J108-111): adk (A9KED8)
- Coxiella burnetii (strain RSA 331 / Henzerling II): adk (A9NBU5)
- Coxiella burnetii (strain RSA 493 / Nine Mile phase I): adk (Q83E75)
- Cryptococcus deneoformans (strain B-3501A) (Cryptococcus neoformans var. neoformans serotype D): ADK1 (P0CO43)
- Cryptococcus deneoformans (strain JEC21 / ATCC MYA-565) (Cryptococcus neoformans var. neoformans serotype D): ADK1 (P0CO42)
- Culex quinquefasciatus (Southern house mosquito) (Culex pungens): Adk2 (B0X5E3)
- Cupriavidus metallidurans (strain ATCC 43123 / DSM 2839 / NBRC 102507 / CH34) (Ralstonia metallidurans): adk (Q1LR08)
- Cupriavidus necator (strain ATCC 17699 / DSM 428 / KCTC 22496 / NCIMB 10442 / H16 / Stanier 337) (Ralstonia eutropha): adk (Q0KE20)
- Cupriavidus pinatubonensis (strain JMP 134 / LMG 1197) (Cupriavidus necator (strain JMP 134)): adk (Q475G1)
- Cupriavidus taiwanensis (strain DSM 17343 / BCRC 17206 / CCUG 44338 / CIP 107171 / LMG 19424 / R1) (Ralstonia taiwanensis (strain LMG 19424)): adk (B3R0X7)
- Cutibacterium acnes (strain DSM 16379 / KPA171202) (Propionibacterium acnes): adk (Q6A6Q4)
- Cyanothece sp. (strain PCC 7425 / ATCC 29141): adk (B8HMS3)
- Cyprinus carpio (Common carp): ak1 (P12115)
- Danio rerio (Zebrafish) (Brachydanio rerio): ak2 (Q1L8L9), ak8 (Q502L7)
- Debaryomyces hansenii (strain ATCC 36239 / CBS 767 / BCRC 21394 / JCM 1990 / NBRC 0083 / IGC 2968) (Yeast) (Torulaspora hansenii): ADK1 (Q6BLN9)
- Dechloromonas aromatica (strain RCB): adk (Q47B46)
- Dehalococcoides mccartyi (strain ATCC BAA-2100 / JCM 16839 / KCTC 5957 / BAV1): adk (A5FRW5)
- Dehalococcoides mccartyi (strain ATCC BAA-2266 / KCTC 15142 / 195) (Dehalococcoides ethenogenes (strain 195)): adk (Q3Z960)
- Dehalococcoides mccartyi (strain CBDB1): adk (Q3ZZQ3)
- Deinococcus deserti (strain DSM 17065 / CIP 109153 / LMG 22923 / VCD115): adk (C1CXE5)
- Deinococcus geothermalis (strain DSM 11300 / CIP 105573 / AG-3a): adk (Q1IX93)
- Deinococcus radiodurans (strain ATCC 13939 / DSM 20539 / JCM 16871 / CCUG 27074 / LMG 4051 / NBRC 15346 / NCIMB 9279 / VKM B-1422 / R1): adk (Q9RSK7)
- Delftia acidovorans (strain DSM 14801 / SPH-1): adk (A9BWI1)
- Desulfatibacillum aliphaticivorans: adk (B8FMP4)
- Desulfitobacterium hafniense (strain DSM 10664 / DCB-2): adk (B8G1Y7)
- Desulfitobacterium hafniense (strain Y51): adk (Q250L1)
- Desulforamulus reducens (strain ATCC BAA-1160 / DSM 100696 / MI-1) (Desulfotomaculum reducens): adk (A4J592)
- Desulforapulum autotrophicum (strain ATCC 43914 / DSM 3382 / VKM B-1955 / HRM2) (Desulfobacterium autotrophicum): adk (C0QB12)
- Desulforudis audaxviator (strain MP104C): adk (B1I3R5)
- Desulfosudis oleivorans (strain DSM 6200 / JCM 39069 / Hxd3) (Desulfococcus oleovorans): adk (A8ZTL5)
- Desulfotalea psychrophila (strain LSv54 / DSM 12343): adk (Q6AMG3)
- Desulfovibrio desulfuricans (strain ATCC 27774 / DSM 6949 / MB): adk (B8J2T3)
- Dictyostelium discoideum (Social amoeba): adkA (Q54QJ9), DDB_G0278493 (Q54Y03), adkB (Q54CT8)
- Drosophila ananassae (Fruit fly): Adk2 (B3MCQ5)
- Drosophila erecta (Fruit fly): Adk2 (B3NQ53)
- Drosophila grimshawi (Hawaiian fruit fly) (Idiomyia grimshawi): Adk2 (B4J672)
- Drosophila melanogaster (Fruit fly): Ak1 (Q8IQG9), Ak2 (Q9U915), Ak6 (Q7JYV7)
- Drosophila mojavensis (Fruit fly): Adk2 (B4KLY1)
- Drosophila pseudoobscura pseudoobscura (Fruit fly): Adk2 (Q290A8)
- Drosophila sechellia (Fruit fly): Adk2-1 (B4I2A8)
- Drosophila simulans (Fruit fly): Adk2 (B4QBH8)
- Drosophila virilis (Fruit fly): Adk2 (B4LP08)
- Drosophila willistoni (Fruit fly): Adk2 (B4MQT3)
- Drosophila yakuba (Fruit fly): Adk2 (B4PAR6)
- Ectopseudomonas mendocina (strain ymp) (Pseudomonas mendocina): adk (A4XXP5)
- Edwardsiella ictaluri (strain 93-146): adk (C5BD16)
- Ehrlichia sennetsu (strain ATCC VR-367 / Miyayama) (Neorickettsia sennetsu): adk (Q2GEB9)
- Elusimicrobium minutum (strain Pei191): adk (B2KEK1)
- Encephalitozoon cuniculi (strain GB-M1) (Microsporidian parasite): ECU06_0650 (Q8SVC2)
- Endomicrobium trichonymphae: adk (B1GZA3)
- Entamoeba histolytica (strain ATCC 30459 / HM-1:IMSS / ABRM): AK (O96907)
- Enterobacter sp. (strain 638): adk (A4W7F8)
- Enterococcus faecalis (strain ATCC 700802 / V583): adk (Q839E3)
- Eremothecium gossypii (strain ATCC 10895 / CBS 109.51 / FGSC 9923 / NRRL Y-1056) (Yeast) (Ashbya gossypii): ADK1 (Q74ZL1)
- Erwinia tasmaniensis (strain DSM 17950 / CFBP 7177 / CIP 109463 / NCPPB 4357 / Et1/99): adk (B2VHX2)
- Erythrobacter litoralis (strain HTCC2594): adk (Q2N9D3)
- Escherichia coli (strain 55989 / EAEC): adk (B7L799)
- Escherichia coli (strain ATCC 8739 / DSM 1576 / NBRC 3972 / NCIMB 8545 / WDCM 00012 / Crooks): adk (B1IZC0)
- Escherichia coli (strain K12 / DH10B): adk (B1XFR1)
- Escherichia coli (strain K12 / MC4100 / BW2952): adk (C4ZUS8)
- Escherichia coli (strain K12): adk (P69441)
- Escherichia coli (strain SE11): adk (B6I0C6)
- Escherichia coli (strain SMS-3-5 / SECEC): adk (B1LJN2)
- Escherichia coli O127:H6 (strain E2348/69 / EPEC): adk (B7UKF4)
- Escherichia coli O139:H28 (strain E24377A / ETEC): adk (A7ZIN4)
- Escherichia coli O157:H7: adk (P69442)
- Escherichia coli O17:K52:H18 (strain UMN026 / ExPEC): adk (B7N927)
- Escherichia coli O45:K1 (strain S88 / ExPEC): adk (B7MDZ6)
- Escherichia coli O6:H1 (strain CFT073 / ATCC 700928 / UPEC): adk (Q8FK84)
- Escherichia coli O6:K15:H31 (strain 536 / UPEC): adk (Q0TKG7)
- Escherichia coli O7:K1 (strain IAI39 / ExPEC): adk (B7NIF6)
- Escherichia coli O8 (strain IAI1): adk (B7M3W6)
- Escherichia coli O81 (strain ED1a): adk (B7MQI9)
- Escherichia coli O9:H4 (strain HS): adk (A7ZXD2)
- Escherichia fergusonii (strain ATCC 35469 / DSM 13698 / CCUG 18766 / IAM 14443 / JCM 21226 / LMG 7866 / NBRC 102419 / NCTC 12128 / CDC 0568-73): adk (B7LV13)
- Exiguobacterium artemiae (strain DSM 17290 / CCUG 55495 / CIP 109462 / JCM 13490 / 255-15) (Exiguobacterium sibiricum): adk (B1YGX1)
- Exiguobacterium sp. (strain ATCC BAA-1283 / AT1b): adk (C4KZM5)
- Fervidobacterium nodosum (strain ATCC 35602 / DSM 5306 / Rt17-B1): adk (A7HM31)
- Finegoldia magna (strain ATCC 29328 / DSM 20472 / WAL 2508) (Peptostreptococcus magnus): adk (B0RZT0)
- Flavobacterium johnsoniae (strain ATCC 17061 / DSM 2064 / JCM 8514 / BCRC 14874 / CCUG 350202 / NBRC 14942 / NCIMB 11054 / UW101) (Cytophaga johnsonae): adk (A5FMV7)
- Flavobacterium psychrophilum (strain ATCC 49511 / DSM 21280 / CIP 103535 / JIP02/86): adk (A6GZB9)
- Francisella philomiragia subsp. philomiragia (strain ATCC 25017 / CCUG 19701 / FSC 153 / O#319-036): adk (B0TXR2)
- Francisella tularensis subsp. holarctica (strain FTNF002-00 / FTA): adk (A7NBG3)
- Francisella tularensis subsp. holarctica (strain LVS): adk (Q2A425)
- Francisella tularensis subsp. holarctica (strain OSU18): adk (Q0BMG1)
- Francisella tularensis subsp. mediasiatica (strain FSC147): adk (B2SGC2)
- Francisella tularensis subsp. novicida (strain ATCC 15482 / CCUG 33449 / U112): adk (A0Q713)
- Francisella tularensis subsp. tularensis (strain FSC 198): adk (Q14H66)
- Francisella tularensis subsp. tularensis (strain SCHU S4 / Schu 4): adk (Q5NFR4)
- Francisella tularensis subsp. tularensis (strain WY96-3418): adk (A4IYJ6)
- Fusobacterium nucleatum subsp. nucleatum (strain ATCC 25586 / DSM 15643 / BCRC 10681 / CIP 101130 / JCM 8532 / KCTC 2640 / LMG 13131 / VPI 4355): adk (Q8RE31)
- Gallus gallus (Chicken): AK1 (P05081)
- Gemmatimonas aurantiaca (strain DSM 14586 / JCM 11422 / NBRC 100505 / T-27): adk (C1A6S6)
- Geobacillus kaustophilus (strain HTA426): adk (Q5L3R8)
- Geobacillus sp. (strain WCH70): adk (C5D3T8)
- Geobacillus stearothermophilus (Bacillus stearothermophilus): adk (P27142)
- Geobacillus thermodenitrificans (strain NG80-2): adk (A4IJK9)
- Geobacter sp. (strain M21): adk (C6E4N6)
- Geobacter sulfurreducens (strain ATCC 51573 / DSM 12127 / PCA): adk (Q749A8)
- Geotalea daltonii (strain DSM 22248 / JCM 15807 / FRC-32) (Geobacter daltonii): adk (B9M6F7)
- Geotalea uraniireducens (strain Rf4) (Geobacter uraniireducens): adk (A5GAW3)
- Giardia intestinalis (Giardia lamblia): P49982
- Gillisella ampelina (strain ATCC BAA-846 / DSM 112012 / S4) (Agrobacterium vitis): adk (B9JVQ8)
- Gloeobacter violaceus (strain ATCC 29082 / PCC 7421): adk (Q7NKT5)
- Gluconacetobacter diazotrophicus (strain ATCC 49037 / DSM 5601 / CCUG 37298 / CIP 103539 / LMG 7603 / PAl5): adk (A9H3J9)
- Haemophilus ducreyi (strain 35000HP / ATCC 700724): adk (Q7VMY0)
- Haemophilus influenzae (strain 86-028NP): adk (Q4QNJ1)
- Haemophilus influenzae (strain ATCC 51907 / DSM 11121 / KW20 / Rd): adk (P24323)
- Haemophilus influenzae (strain PittEE): adk (A5UAD6)
- Haemophilus influenzae (strain PittGG): adk (A5UGF8)
- Hahella chejuensis (strain KCTC 2396): adk (Q2SL21)
- Halalkalibacterium halodurans (strain ATCC BAA-125 / DSM 18197 / FERM 7344 / JCM 9153 / C-125) (Bacillus halodurans): adk (P38372)
- Haloarcula marismortui (strain ATCC 43049 / DSM 3752 / JCM 8966 / VKM B-1809) (Halobacterium marismortui): adk (Q5UXG8)
- Halobacterium salinarum (strain ATCC 29341 / DSM 671 / R1): OE_2506R (B0R4Q3), adk (B0R683)
- Halobacterium salinarum (strain ATCC 700922 / JCM 11081 / NRC-1) (Halobacterium halobium): VNG_1031C (Q9HQS1), adk (Q9HPA7)
- Halorhodospira halophila (strain DSM 244 / SL1) (Ectothiorhodospira halophila (strain DSM 244 / SL1)): adk (A1WXY6)
- Hamiltonella defensa subsp. Acyrthosiphon pisum (strain 5AT): adk (C4K7W8)
- Helicobacter hepaticus (strain ATCC 51449 / 3B1): adk (Q7VFA6)
- Helicobacter pylori (strain ATCC 700392 / 26695) (Campylobacter pylori): adk (P56104)
- Helicobacter pylori (strain DSM 105292 / G27): adk (B5Z6Y9)
- Helicobacter pylori (strain HPAG1): adk (Q1CTQ6)
- Helicobacter pylori (strain J99 / ATCC 700824) (Campylobacter pylori J99): adk (Q9ZLL8)
- Helicobacter pylori (strain Shi470): adk (B2UTK9)
- Heliobacterium modesticaldum (strain ATCC 51547 / Ice1): adk (B0TC77)
- Herminiimonas arsenicoxydans: adk (A4G7X8)
- Histophilus somni (strain 129Pt) (Haemophilus somnus): adk (Q0I2Y5)
- Histophilus somni (strain 2336) (Haemophilus somnus): adk (B0UT69)
- Histoplasma mississippiense (Darling's disease fungus): ADK1 (A6RHI1)
- Homo sapiens (Human): AK1 (P00568), AK2 (P54819), AK5 (Q9Y6K8), AK6 (Q9Y3D8), AK7 (Q96M32), AK8 (Q96MA6)
- Hydrogenobaculum sp. (strain Y04AAS1): adk (B4U765)
- Hydrogenovibrio crunogenus (strain DSM 25203 / XCL-2) (Thiomicrospira crunogena): adk (Q31DX5)
- Hyphomonas neptunium (strain ATCC 15444): adk (Q0BYD5)
- Idiomarina loihiensis (strain ATCC BAA-735 / DSM 15497 / L2-TR): adk (Q5QWR3)
- Jannaschia sp. (strain CCS1): adk (Q28UT2)
- Janthinobacterium sp. (strain Marseille) (Minibacterium massiliensis): adk (A6T169)
- Klebsiella pneumoniae subsp. pneumoniae (strain ATCC 700721 / MGH 78578): adk (A6T5N7)
- Klebsiella variicola (strain 342) (Klebsiella pneumoniae): adk (B5Y0N3)
- Kluyveromyces lactis (strain ATCC 8585 / CBS 2359 / DSM 70799 / NBRC 1267 / NRRL Y-1140 / WM37) (Yeast) (Candida sphaerica): ADK1 (Q6CK57)
- Kocuria rhizophila (strain ATCC 9341 / DSM 348 / NBRC 103217 / DC2201): adk (B2GJ13)
- Kosmotoga olearia (strain ATCC BAA-1733 / DSM 21960 / TBF 19.5.1): adk (C5CGI1)
- Laccaria bicolor (strain S238N-H82 / ATCC MYA-4686) (Bicoloured deceiver) (Laccaria laccata var. bicolor): ADK1 (B0D360)
- Lachnoclostridium phytofermentans (strain ATCC 700394 / DSM 18823 / ISDg) (Clostridium phytofermentans): adk (A9KJH3)
- Lachnospira eligens (strain ATCC 27750 / DSM 3376 / VPI C15-48 / C15-B4) (Eubacterium eligens): adk (C4Z2V1)
- Lacticaseibacillus casei (strain BL23) (Lactobacillus casei): adk (B3WAJ7)
- Lactiplantibacillus plantarum (strain ATCC BAA-793 / NCIMB 8826 / WCFS1) (Lactobacillus plantarum): adk (Q88XW5)
- Lactobacillus acidophilus (strain ATCC 700396 / NCK56 / N2 / NCFM): adk (Q5FM70)
- Lactobacillus delbrueckii subsp. bulgaricus (strain ATCC 11842 / DSM 20081 / BCRC 10696 / JCM 1002 / NBRC 13953 / NCIMB 11778 / NCTC 12712 / WDCM 00102 / Lb 14): adk (Q1GBJ7)
- Lactobacillus delbrueckii subsp. bulgaricus (strain ATCC BAA-365 / Lb-18): adk (Q04BZ4)
- Lactobacillus gasseri (strain ATCC 33323 / DSM 20243 / BCRC 14619 / CIP 102991 / JCM 1131 / KCTC 3163 / NCIMB 11718 / NCTC 13722 / AM63): adk (Q046A5)
- Lactobacillus helveticus (strain DPC 4571): adk (A8YXM6)
- Lactobacillus johnsonii (strain CNCM I-12250 / La1 / NCC 533): adk (Q74L69)
- Lactococcus lactis subsp. cremoris (Streptococcus cremoris): adk (P27143)
- Lactococcus lactis subsp. cremoris (strain MG1363): adk (A2RNN2)
- Lactococcus lactis subsp. cremoris (strain SK11): adk (Q02W46)
- Lactococcus lactis subsp. lactis (strain IL1403) (Streptococcus lactis): adk (P58117)
- Laribacter hongkongensis (strain HLHK9): adk (C1D6J0)
- Latilactobacillus sakei subsp. sakei (strain 23K) (Lactobacillus sakei subsp. sakei): adk (Q38UT2)
- Lawsonia intracellularis (strain PHE/MN1-00): adk (Q1MRK3)
- Legionella pneumophila (strain Corby): adk (A5IBQ3)
- Legionella pneumophila (strain Lens): adk (Q5WWT7)
- Legionella pneumophila (strain Paris): adk (Q5X5F4)
- Leifsonia xyli subsp. xyli (strain CTCB07): adk (Q6AD15)
- Leptospira biflexa serovar Patoc (strain Patoc 1 / ATCC 23582 / Paris): adk (B0SSF7)
- Leptospira biflexa serovar Patoc (strain Patoc 1 / Ames): adk (B0SA26)
- Leptospira borgpetersenii serovar Hardjo-bovis (strain JB197): adk (Q04PV9)
- Leptospira interrogans serogroup Icterohaemorrhagiae serovar Lai (strain 56601): adk (Q9XD15)
- Leptospira interrogans serogroup Icterohaemorrhagiae serovar copenhageni (strain Fiocruz L1-130): adk (Q72NI2)
- Leptothrix cholodnii (strain ATCC 51168 / LMG 8142 / SP-6) (Leptothrix discophora (strain SP-6)): adk (B1Y6I7)
- Leuconostoc citreum (strain KM20): adk (B1MVZ4)
- Leuconostoc mesenteroides subsp. mesenteroides (strain ATCC 8293 / DSM 20343 / BCRC 11652 / CCM 1803 / JCM 6124 / NCDO 523 / NBRC 100496 / NCIMB 8023 / NCTC 12954 / NRRL B-1118 / 37Y): adk (Q03ZM5)
- Limosilactobacillus fermentum (strain NBRC 3956 / LMG 18251) (Lactobacillus fermentum): adk (B2GDU8)
- Limosilactobacillus reuteri subsp. reuteri (strain JCM 1112) (Lactobacillus reuteri): adk (B2G8V7)
- Listeria innocua serovar 6a (strain ATCC BAA-680 / CLIP 11262): adk (Q927M8)
- Listeria monocytogenes serotype 4a (strain HCC23): adk (B8DB29)
- Listeria monocytogenes serotype 4b (strain CLIP80459): adk (C1KZF9)
- Listeria monocytogenes serotype 4b (strain F2365): adk (Q71WG7)
- Listeria monocytogenes serovar 1/2a (strain ATCC BAA-679 / EGD-e): adk (Q8Y449)
- Listeria welshimeri serovar 6b (strain ATCC 35897 / DSM 20650 / CCUG 15529 / CIP 8149 / NCTC 11857 / SLCC 5334 / V8): adk (A0ALU7)
- Lodderomyces elongisporus (strain ATCC 11503 / CBS 2605 / JCM 1781 / NBRC 1676 / NRRL YB-4239) (Yeast) (Saccharomyces elongisporus): ADK1 (A5E598)
- Lysinibacillus sphaericus (strain C3-41): adk (B1HMV9)
- Macaca fascicularis (Crab-eating macaque) (Cynomolgus monkey): AK7 (Q95JP6), AK8 (Q4R3W4)
- Magnetococcus marinus (strain ATCC BAA-1437 / JCM 17883 / MC-1): adk (A0L8G8)
- Malacoplasma penetrans (strain HF-2) (Mycoplasma penetrans): adk (Q8EUD3)
- Malassezia globosa (strain ATCC MYA-4612 / CBS 7966) (Dandruff-associated fungus): ADK1 (A8PR17)
- Mannheimia succiniciproducens (strain KCTC 0769BP / MBEL55E): adk (Q65UF7)
